UMP biosynthesis via salvage pathway in Pasteurella multocida (strain Pm70)

Class: Pyrimidine metabolism

Sub-pathway: UMP from uracil
Step 1 of 1: Uracil phosphoribosyltransferase, gene upp (PM0019), UniProt Q9CPL8, EC 2.4.2.9
  UMP + diphosphate = 5-phospho-alpha-D-ribose 1-diphosphate + uracil [RHEA:13017]
  Cofactors: Mg(2+)
  Regulation: Allosterically activated by GTP.
  Evidence for the pathway: by sequence model

Sub-pathway: UMP from uridine
Step 1 of 1: Uridine kinase, gene udk (PM0952), UniProt Q9CM85, EC 2.7.1.48
  uridine + ATP = UMP + ADP + H(+) [RHEA:16825]
  cytidine + ATP = CMP + ADP + H(+) [RHEA:24674]
  Location: Cytoplasm
  Evidence for the pathway: by sequence model
